A compound

Properties:
* Formula: H4P2O7(HPO3)n

Reactions:
* Polyphosphate + n H2O <=> (n+1) this compound (R00001, EC 3.6.1.10)

Name of this compound: Oligophosphate
KEGG compound C02174

Comment:
* Generic compound in reaction hierarchy

Cross-references:
* PubChem: 5249
